Organism: Homo sapiens

Regulation collected from pathway and interaction resources:
- CHEBI:16038+CHEBI:28494+CHEBI:64482 complex activates [this complex] [SIGNOR; PMID 25627476]

Intercellular roles and location: intracellular

Target: CYC1+MT-CYB+UQCR10+UQCR11+UQCRB+UQCRC1+UQCRC2+UQCRFS1+UQCRH+UQCRQ
Identifier: complex of O14949_O14957_P00156_P07919_P08574_P14927_P22695_P31930_P47985_Q9UDW1